One subsystem of OptFlux repository model iMA871, a genome-scale metabolic model of an organism that the file does not name: 1 reaction.

- 0.012374 Monoglucosyloxyoctadecenoic acid + 0.008912 Monoacylglycerol + 5e-06 Trigalactosyldimannosylinositol-P-ceramide_C68H125NO33PR2 + 2.4e-05 Glucocerebroside 1_C48H97NO15 + 0.010038 Ergosterolester + 0.007859 Digalactosyl diglyceride + 2.5e-05 Galactosylceramide + 0.015312 Phosphatidylcholine + 0.034807 Phosphatidylethanolamine + 0.000223 Tetradecanoate + 0.001009 Diacylglycerol + 3.1e-05 Cerebrin 2_C37H74NO3 + 0.030053 Monogalactosyl diglyceride + 3e-05 Cerebrin 1_C37H74NO4 + 0.034062 Ergosterol_C28H44O + 0.00148 Hexadecanoate + 2.4e-05 Glucocerebroside 2_C48H95NO15 + 0.000359 Phosphatidylserine_C8H12NO10PR2 + 0.000245 Octadecanoate + 0.001678 Octadecenoate_C18H33O2 + 0.001746 Cardiolipin_C13H18O17P2R4 + 0.010083 Triacylglycerol + 0.001664 Octadecadienoate_C18H31O2 + 4.7e-05 Octadecatrienoate_C18H29O2 => Artificial metabolite. The metabolites found in the biomass. Measured in grams in the cytoplasm. Artificial reaction, no gene assigned.

Subsystem: Biomass reactions - Lipids